Relations of Homo sapiens RPL10P15 in Comparative Toxicogenomics Database, through Pathway Commons

RPL10P15 is affected by bisphenol A [PMID 33670352].